MNXR102183: Outer Membrane Cytochrome Periplasmic Cytochrome redox (electrons Out)

Reaction: Outer Membrane Cytochrome c reduced (high potential) (MNXM146424) [side 1] + Periplasmic cytochromes c type oxidized (MNXM146440) [side 2] = Outer Membrane Cytochrome c type oxidized (high potential) (MNXM146425) [side 1] + Periplasmic cytochromes c type - reduced (MNXM146439) [side 2]
Not balanced or not checked. Transport between compartments.
Compounds:
- Outer Membrane Cytochrome c reduced (high potential) (MNXM146424; biggM:omchr)
- Periplasmic cytochromes c type oxidized (MNXM146440; biggM:ppco)
- Outer Membrane Cytochrome c type oxidized (high potential) (MNXM146425; biggM:omcho)
- Periplasmic cytochromes c type - reduced (MNXM146439; biggM:ppcr)

The same reaction in each source database:
- BiGG OMCPPCO (Outer Membrane Cytochrome Periplasmic Cytochrome redox (electrons Out)): Outer Membrane Cytochrome c reduced (high potential) [extracellular] + Periplasmic cytochromes c type oxidized [periplasm] = Outer Membrane Cytochrome c type oxidized (high potential) [extracellular] + Periplasmic cytochromes c type - reduced [periplasm]
